Possible mechanisms for PGE2 modulation of immune cell functions in COVID‐19
Non‐steroidal anti‐inflammatory drugs, prostaglandins, and COVID‐19. Calum T. Robb, et al. Br J Pharmacol. 2020 Nov;177(21):4899-4920. PMC7405053, F3

Possible mechanisms for PGE2 modulation of immune cell functions in COVID‐19. PGE2 is likely to modulate immune responses in various cell types during SARS‐CoV‐2 infection, influencing COVID‐19 pathogenesis. In epithelial cells, attachment of SARS‐CoV‐2 with ACE2 and TMPRSS2 leads to endocytosis, viral replication, and cell damage, activating RLR (RIG‐1 and MAD5)‐dependent production of type I and III IFNs and the TLR‐dependent NF‐κB pathway. The NF‐κB pathway induces expression of proinflammatory cytokines (e.g., IL‐1b, IL‐6, IL‐8, and GM‐CSF), chemokines (e.g., CCL2 and CXCL1), and other inflammatory mediators such as COX‐2 and mPGES‐1, resulting in PGE2 secretion. Here, while it suppresses production of type I (and possibly type III) IFNs, PGE2 further amplifies NF‐κB signalling and production of cytokines and chemokines in a positive feedback loop. PGE2 may also directly modulate ACE2 and TMPRSS2 gene expression, endocytosis, and viral replication. In monocytes/macrophages, activation of NF‐κB and STAT3 mediates production of large amounts of inflammatory cytokines which contributes to development of cytokine secretion syndrome (the “cytokine storm”), chemokines that recruit monocytes and neutrophils, inflammatory biomarkers (e.g., SAAs, CPR, and D‐dimer), and PGE2. Here, PGE2 again represses IFN‐induced expression of ISGs, contributing to delay of viral clearance. Importantly, PGE2 context‐dependently affects (either positively or negatively) not only NLRP3 inflammasome activation and related IL‐1β maturation but also NF‐κB‐dependent monocyte/macrophage cytokine production. PGE2 differentially regulates platelet aggregation via different receptors and probably inhibits NETosis associated with inflammation and thrombosis. PGE2 also down‐regulates IFN‐γ production and cytotoxicity of NK and CD8 T cells that kill cells infected with SARS‐CoV‐2 but promotes differentiation of proinflammatory Th17 and Th1 cells, the chief cellular sources of the cytokine storm at late stages of COVID‐19

Automatic matches of the figure's words to Homo sapiens gene names (unchecked): TMPRSS2, ACE2, MYD88, IRF3, IRF7, MT-CO2, IFNG, IL1B, CCL2, NLRP3, STAT3, STAT1, STAT2, CD4, IL22, TNF
